Pathway: protein lipoylation via endogenous pathway
Organism: Pseudomonas syringae pv. syringae (strain B728a)

Class: Protein modification

Sub-pathway: protein N(6)-(lipoyl)lysine from octanoyl-[acyl-carrier-protein]
Step 1 of 2: Octanoyltransferase, gene lipB (Psyr_4359), UniProt Q4ZN83, EC 2.3.1.181
  octanoyl-[ACP] + L-lysyl-[protein] = N(6)-octanoyl-L-lysyl-[protein] + holo-[ACP] + H(+) [RHEA:17665]
  Location: Cytoplasm
  Function: Catalyzes the transfer of endogenously produced octanoic acid from octanoyl-acyl-carrier-protein onto the lipoyl domains of lipoate-dependent enzymes. Lipoyl-ACP can also act as a substrate although octanoyl-ACP is likely to be the physiological substrate.
  Evidence for the pathway: by sequence model
Step 2 of 2: Lipoyl synthase, gene lipA (Psyr_4358), UniProt Q4ZN84, EC 2.8.1.8
  [[Fe-S] cluster scaffold protein carrying a second [4Fe-4S](2+) cluster] + N(6)-octanoyl-L-lysyl-[protein] + 2 oxidized [2Fe-2S]-[ferredoxin] + 2 S-adenosyl-L-methionine + 4 H(+) = [[Fe-S] cluster scaffold protein] + N(6)-[(R)-dihydrolipoyl]-L-lysyl-[protein] + 4 Fe(3+) + 2 hydrogen sulfide + 2 5'-deoxyadenosine + 2 L-methionine + 2 reduced [2Fe-2S]-[ferredoxin] [RHEA:16585]
  Cofactors: [4Fe-4S] cluster
  Location: Cytoplasm
  Function: Catalyzes the radical-mediated insertion of two sulfur atoms into the C-6 and C-8 positions of the octanoyl moiety bound to the lipoyl domains of lipoate-dependent enzymes, thereby converting the octanoylated domains into lipoylated derivatives.
  Evidence for the pathway: by sequence model
